Organism: Homo sapiens
Category: Metabolic

Summary
Metabolites of sildenafil are predicted with biotransformer.

Proteins
Cytochrome P450 3A4 (CYP3A4, P08684)

Compounds and other labels in the diagram
Liver

References
PMID 35536252

Pathway: Brivaracetam Predicted Metabolism Pathway (PW176325)